Purine nucleotide biosynthesis in Pectobacterium atrosepticum (strain SCRI 1043 / ATCC BAA-672) (Erwinia carotovora subsp. atroseptica)

Class: Purine metabolism

Regulator: HTH-type transcriptional repressor PurR, gene purR (ECA1925), UniProt Q6D5W3
  Function: Is the main repressor of the genes involved in the de novo synthesis of purine nucleotides, regulating purB, purC, purEK, purF, purHD, purL, purMN and guaBA expression. PurR is allosterically activated to bind its cognate DNA by binding the purine corepressors, hypoxanthine or guanine, thereby effecting transcription repression.
